vinyl carbamate
Homo sapiens, Comparative Toxicogenomics Database, MeSH C017963

Vinyl carbamate results in increased methylation of promoter:
- DAPK1 (PMID 15172992)

Vinyl carbamate results in increased mutagenesis of gene:
- HRAS (PMID 12765245)

Interactions in context:
- CYP2E1 protein affects the metabolism of vinyl carbamate (PMID 11181492)
- CYP2E1 protein results in increased oxidation of vinyl carbamate (PMID 1664256)
- [vinyl carbamate co-treated with NADP] inhibits the reaction [CYP2E1 protein results in decreased methylation of Dimethylnitrosamine] (PMID 11181492)
